A KEGG ortholog group

Functional classification
- KEGG Orthology (KO) > Brite Hierarchies > Protein families: metabolism > Protein kinases
- Enzymes > 2. Transferases > 2.7  Transferring phosphorus-containing groups > 2.7.11  Protein-serine/threonine kinases > 2.7.11.22  cyclin-dependent kinase
- Protein kinases > Serine/threonine kinases: CMGC group > RCK family [OT]

Name of this ortholog: renal tumor antigen
KEGG ortholog K08830
Symbol: RAGE, MOK
EC: 2.7.11.22

Genes in model organisms
- Homo sapiens (human): MOK
- Mus musculus (house mouse): Mok
- Rattus norvegicus (rat): Mok
- Danio rerio (zebrafish): mok

References
- Miyata Y et al. Molecular cloning and characterization of a novel member of the MAP kinase superfamily. Genes Cells 4:299-309 (1999) doi:10.1046/j.1365-2443.1999.00261.x
